NAD+ nicotinamide-lyase (cyclic-ADP-ribose-forming)
KEGG reaction R10629

## Equation
NAD+ <=> Cyclic ADP-ribose + Nicotinamide + H+

## Compounds
* NAD+ (C00003, C21H28N7O14P2)
* H+ (C00080, H)
* Nicotinamide (C00153, C6H6N2O)
* Cyclic ADP-ribose (C13050, C15H21N5O13P2)

## Substrate-product pairs
* NAD+ / Nicotinamide (RC00033)
* NAD+ / Cyclic ADP-ribose (RC03216)

## Enzymes
* ADP-ribosyl cyclase/cyclic ADP-ribose hydrolase (EC 3.2.2.6)

## Orthologs
* ADP-ribosyl cyclase 1 (CD38, K01242): human BST1, CD38
* ADP-ribosyl cyclase 2 (BST1, CD157, K18152): human BST1

## Cross-references
* RHEA: 38614
